HEXIM2
Organism: Homo sapiens
Identifier: Q96MH2
Protein name: Protein HEXIM2

Regulation collected from pathway and interaction resources:
FOXP3 (Forkhead box protein P3) regulates transcription of HEXIM2 [HTRIdb; PMID 20554955]
Binding partners, no direction known: AHCYL1 [HINT, HuRI, IntAct; PMID 33961781, 32296183]; CCNT1 [HINT, HPRD; PMID 15994294, 33961781]; CDK9 [HINT, HPRD; PMID 32707033, 33961781, 35271311, 15713661, 15713662]; HEXIM1 [HINT, HuRI, IntAct; PMID 33961781, 32296183]; HEXIM2 [HuRI, IntAct; PMID 21516116, 25416956, 32296183]; PIN1 [HuRI, IntAct; PMID 25416956, 32296183]; TCF12 [HINT, HuRI, IntAct; PMID 33961781, 21516116, 25416956, 32296183]

Intercellular roles and location: intracellular